MNXR132398: thermolysin

Reaction: L-Leucyl-L-alanine + Benzyloxycarbonyl-D-Ala-Gly-Gly = Benzyloxycarbonyl-D-Ala-Gly-Gly-Leu-Ala + H2O
Not balanced or not checked.
Compounds:
- L-Leucyl-L-alanine (MNXM1371085; sabiorkM:24771), C9H18N2O3, charge 0, SMILES CC(C)CC(N)C(O)=NC(C)C(=O)O
- Benzyloxycarbonyl-D-Ala-Gly-Gly (MNXM167187; sabiorkM:29530)
- Benzyloxycarbonyl-D-Ala-Gly-Gly-Leu-Ala (MNXM167188; sabiorkM:29531)
- H2O (WATER; mnx:WATER), H2O, charge 0, SMILES [H]O[H]
EC numbers: 3.4.24.27 (thermolysin)

The same reaction in each source database:
- SABIO-RK 13856: H2O + Benzyloxycarbonyl-D-Ala-Gly-Gly-Leu-Ala = Leu-Ala + Benzyloxycarbonyl-D-Ala-Gly-Gly
